# Geissoschizine biosynthesis, tryptophan => geissoschizine
KEGG module M00981
Class: Pathway modules > Biosynthesis of other secondary metabolites > Biosynthesis of phytochemical compounds

## Reaction steps
Step 1: L-Tryptophan => Tryptamine. L-Tryptophan <=> Tryptamine + CO2 (R00685, EC 4.1.1.105, 4.1.1.28); catalysed by aromatic-L-amino-acid/L-tryptophan decarboxylase (DDC, TDC, K01593). Genes: human DDC; Arabidopsis AAS.
Step 2: Tryptamine + Secologanin => 3-alpha(S)-Strictosidine. 3-alpha(S)-Strictosidine + H2O <=> Tryptamine + Secologanin (R03738, EC 3.5.99.13); catalysed by strictosidine synthase (STR1, K01757). Genes: Arabidopsis SS3, AT1G74010, SS2.
Step 3: 3-alpha(S)-Strictosidine => Strictosidine aglycone. 3-alpha(S)-Strictosidine + H2O <=> Strictosidine aglycone + D-Glucose (R03820, EC 3.2.1.105); catalysed by strictosidine beta-D-glucosidase (SGR1, K12693).
Step 4: Strictosidine aglycone => Dialdehyde. Strictosidine aglycone <=> Dialdehyde (R05844).
Step 5: Dialdehyde => 4,21-Dehydrocorynantheine aldehyde. Dialdehyde + H+ <=> 4,21-Dehydrocorynantheine aldehyde + H2O (R05845).
Step 6: 4,21-Dehydrocorynantheine aldehyde => 4,21-Dehydrogeissoschizine. 4,21-Dehydrocorynantheine aldehyde <=> 4,21-Dehydrogeissoschizine (R05824).
Step 7: 4,21-Dehydrogeissoschizine => (19E)-Geissoschizine. (19E)-Geissoschizine + NADP+ <=> 4,21-Dehydrogeissoschizine + NADPH (R03860, EC 1.3.1.36); catalysed by geissoschizine synthase (GS, K23493).

## Required orthologs, block by block
Step 1: aromatic-L-amino-acid/L-tryptophan decarboxylase (DDC, TDC, K01593)
Step 2: strictosidine synthase (STR1, K01757)
Step 3: strictosidine beta-D-glucosidase (SGR1, K12693)
Step 4: geissoschizine synthase (GS, K23493)

## Logical definition
K01593 K01757 K12693 K23493

## Pathways
* Indole alkaloid biosynthesis (map00901)
* Metabolic pathways (map01100)
* Biosynthesis of secondary metabolites (map01110)

## References
* Qu Y et al. Solution of the multistep pathway for assembly of corynanthean, strychnos, iboga, and aspidosperma monoterpenoid indole alkaloids from 19E-geissoschizine. Proc Natl Acad Sci U S A 115:3180-3185 (2018) doi:10.1073/pnas.1719979115
* Zhang J et al. A microbial supply chain for production of the anti-cancer drug vinblastine. Nature 609:341-347 (2022) doi:10.1038/s41586-022-05157-3
